CNOT4
Type: protein
Organism: Homo sapiens
Identifier: O95628
Protein name: CCR4-NOT transcription complex subunit 4

Curated causal relations that act on it:
- Ub:E2 (complex: E2 conjugating enzyme, Ubiquitin) up-regulates the activity of CNOT4 by ubiquitination.
  Evidence (PMID 34199813; Homo sapiens): The ubiquitination process is mediated sequentially by three classes of enzymes consisting of a Ub-activating enzyme E1, a Ub-conjugating enzyme E2, and a Ub ligase E3. Ub is first activated by E1 in an adenosine 5′-triphosphate (ATP)-dependent manner t